Regulon: NrtR regulon
Species: Streptomyces avermitilis MA-4680
Database: RegPrecise 3
Biological process: NAD biosynthesis
Effector: Adenosine diphosphate ribose
Regulator family: NrtR
Regulator locus tag: SAV_6513, SAV_2447
Regulog: NrtR - Streptomycetaceae
Regulator type: Transcription factor
Regulation mode: repressor
Size: 7 genes in 4 operons
Method: comparative genomics reconstruction; positions are relative to the first gene's start codon

Regulated operons:
Operon nrtR1-draG-PF10127
  Sites: TTATAGTCGAGATGACTATTG at -84 (score 5.4); TATTGGTCGAAGTGACTATTA at -68 (score 5.4)
  nrtR1 (SAV_6513): Nudix-related transcriptional regulator NrtR
  draG (SAV_6514): NrtR-regulated ADP-ribosyl-glycohydrolase DraG
  PF10127 (SAV_6515): Nucleotidyltransferase, predicted
Operon orfX-orfY
  Sites: ATTTCGTCCCCTTGACGATAA at -76 (score 4.5); TTATCGTCGTAGTGACGAAAA at -42 (score 5.6)
  orfX (SAV_2321): NrtR-regulated hypothetical OrfX
  orfY (SAV_2322): NrtR-regulated hypothetical OrfY
Operon nrtR2
  Site: TTATCGTCAGGCAGACGACTA at -31 (score 4.9)
  nrtR2 (SAV_2447): Nudix-related transcriptional regulator NrtR
Operon nadE
  Site: ATCGTGTCGCTTTGACGATTA at -31 (score 4.6)
  nadE (SAV_5948): NAD synthetase (EC 6.3.1.5)
